BRPF1: pathway-derived functional interactions
Reactome functional interaction network. Organism: Homo sapiens.

- BRPF1 is functionally linked, without direction, to [catalysis, inhibition] AKT1.
- BRPF1 is functionally linked, without direction, to [same complex, shared input] PML, TP53.
- BRPF1 is functionally linked, without direction, to [same complex] ING5, KAT6A, KAT6B, MEAF6.